Zolbetuximab Drug Metabolism (SMP0129694)

Organism: Homo sapiens
Category: Metabolite Pathway / Metabolic

Compounds and other labels in the diagram
Amino acids; Protein